Rv3160c regulon
Mycobacterium tuberculosis H37Rv, CoryneRegNet 7

Regulator gene: TetR family transcriptional regulator

Repressed targets (1):
- Rv3161c, dioxygenase: experimental (Minch et al. 2015), PMID 25581030
